# alpha-D-mannose 1-phosphate(2-)
Type: small molecule
Organism: Homo sapiens
Identifier: CHEBI:58409

Targets:
alpha-D-mannose 1-phosphate(2-) (small molecule) up-regulates the quantity of GDP-alpha-D-mannose(2-) (small molecule) as its precursor. PMID 33986552